Reaction: CO2 + Ureidoglycine + NH4(+) = allantoate + H2O
Not balanced or not checked.

The same reaction in each source database:
- ModelSEED: H2O + H+ + Allantoate = CO2 + NH3 + Ureidoglycine

Names: allantoate amidinohydrolase (decarboxylating); R_ATAH_LPAREN_co2_RPAREN_

Source identifiers: ModelSEED rxn35434
MetaNetX MNXR180943
